d.d-T-Cyphenothrin (JAN)
KEGG drug D01511

[Properties]
* Formula: C24H25NO3
* Exact mass: 375.1834
* Mol weight: 375.46

[Efficacy]
* Insecticide

[Targets]
* voltage-gated sodium channel

[Classification]
* Classification of Japanese OTC drugs > Agents for sanitation > 82 Pesticides
* Risk category of Japanese OTC drugs > Second-class OTC drugs > Not used for human > Insecticides

[Comment]
* Pyrethroid (pyrethrin derivative)
* Same as: C12962

[Cross-references]
* CAS: 39515-40-7
* PubChem: 7848574
* ChEBI: 31450
* LigandBox: D01511
* J-GLOBAL: J15.835F
